Serine/threonine-protein kinase RIO1 (gene RIOK1, UniProt Q9BRS2, HMDBP01414, locus 6p24.3); also called RIO kinase 1

Organism: Homo sapiens
Type: enzyme
EC: 2.7.11.1, 3.6.1.-
General function: Involved in catalytic activity
Specific function: ATP + a protein = ADP + a phosphoprotein
Domains: RIO1 (PF01163)

Associated metabolites:
Adenosine triphosphate; ADP

Gene Ontology:
Function: protein kinase activity; protein serine/threonine kinase activity; atp binding; adenyl ribonucleotide binding; adenyl nucleotide binding; purine nucleoside binding; nucleoside binding; kinase activity; transferase activity, transferring phosphorus-containing groups; transferase activity; catalytic activity; binding

References:
PMID 14702039, PMID 15489334, PMID 18669648, PMID 19690332, PMID 19413330, PMID 17974005